A2M-BCHE complex
Homo sapiens, CORUM

Butyrylcholinesterase (BChE), an enzyme existing mainly as a glycosylated soluble tetramer, plays an important role in the metabolism of many drugs. BChE interacts with a number of proteins in the human serum.

Functions: cholinesterase activity
Drugs: Tacrine was withdrawn from the market in 2013 due to its hepatotoxicity (PMID: 31311169).
Cell line: human blood serum
Purification: affinity chromatography technology; mass spectrometry studies of complexes
Reference: PMID 34639003

Subunits (2):
- A2M (alpha-2-macroglobulin): Alpha-2-macroglobulin
- BCHE (butyrylcholinesterase): Cholinesterase
